Pathway figure: Effect of Probiotics on Gastrointestinal Health Through the Aryl Hydrocarbon Receptor Pathway: A Systematic Review
Paper: Effect of Probiotics on Gastrointestinal Health Through the Aryl Hydrocarbon Receptor Pathway: A Systematic Review. Adrián De la Rosa González, et al. Foods. 2024 Nov;13(21). PMC11545787, F1
Candidate Homo sapiens genes, from OCR of the figure and alias matching: AHR, ARNT, AHRR, CYP1A2, CYP1B1

Caption: AhR signaling pathway
